MNXR111018: 4-dimethylallyl-(6aS,11aS)-3,6a,9-trihydroxypterocarpan,[reduced NADPH---hemoprotein reductase]:oxygen oxidoreductase (cyclizing)

Reaction: Glyceollin + [Oxidized NADPH---hemoprotein reductase] + 2 H2O = (6aS,11aS)-4-dimethylallyl-3,6a,9-trihydroxypterocarpan + [Reduced NADPH---hemoprotein reductase] + O2
Not balanced or not checked.
Compounds:
- Glyceollin (MNXM11704; keggC:C15601)
- [Oxidized NADPH---hemoprotein reductase] (MNXM729103; keggC:C03161)
- H2O (WATER; mnx:WATER), H2O, charge 0, SMILES [H]O[H]
- (6aS,11aS)-4-dimethylallyl-3,6a,9-trihydroxypterocarpan (MNXM2162; chebi:50036), C20H20O5, charge 0, SMILES CC(C)=CCC1=C2OC[C@@]3(O)C4=C(C=C(O)C=C4)O[C@H]3C2=CC=C1O
- [Reduced NADPH---hemoprotein reductase] (MNXM728239; keggC:C03024)
- O2 (MNXM735438; chebi:15379), O2, charge 0, SMILES O=O
EC numbers: 1.14.14.135 (glyceollin synthase)

The same reaction in each source database:
- KEGG R07357 (4-dimethylallyl-(6aS,11aS)-3,6a,9-trihydroxypterocarpan,[reduced NADPH---hemoprotein reductase]:oxygen oxidoreductase (cyclizing)): 4-Glyceollidin + [Reduced NADPH---hemoprotein reductase] + Oxygen <=> Glyceollin + [Oxidized NADPH---hemoprotein reductase] + 2 H2O
